pathway: Isoflavonoid biosynthesis

ModelSEED model template for human. Each reaction is followed by the functional roles that bring it into a model.

NADPH + O2 + H+ + Formononetin <=> H2O + NADP + Calycosin (rxn02156; conditional)
NADPH + O2 + H+ + (6aR,11aR)-3,9-Dihydroxypterocarpan <=> H2O + NADP + (-)-Glycinol (rxn02470; conditional)
DMAPP + (-)-Glycinol <=> PPi + Glyceocarpin (rxn05032; conditional)
NADPH + O2 + H+ + Formononetin <=> H2O + NADP + 2'-Hydroformononetin (rxn04415; conditional)
NADPH + 2 H+ + 2'-Hydroformononetin <=> NADP + Vestitone (rxn04417; conditional)
NADPH + H+ + Vestitone <=> NADP + DMI (rxn23869; gapfilling)
2-Hydroxy-2,3-dihydrogenistein <=> H2O + H+ + Genistein (rxn04608; conditional)
S-Adenosyl-L-methionine + Genistein <=> S-Adenosyl-homocysteine + Prunetin (rxn04609; conditional)
UDP-glucose + Glycitein <=> UDP + Glycitin (rxn07532; conditional)
Malonyl-CoA + Glycitin <=> CoA + Malonylglycitin (rxn07533; conditional)
Malonyl-CoA + Daidzin <=> CoA + Malonyldaidzin (rxn07535; conditional)
H+ + 7-Hydroxy-2',4',5'-trimethoxyisoflavone <=> 9-Demethylmunduserone (rxn07550; gapfilling)
NADPH + O2 + H+ + Pseudobaptigenin => H2O + NADP + 2',7-Dihydroxy-4',5'-methylenedioxyisoflavone (rxn23877; gapfilling)
DMAPP + (-)-Glycinol <=> PPi + 4-Dimethylallylglycinol (rxn05033; conditional)